Proteostasis network components
Unfolded proteins and aggregates: The role of proteostasis in pseudoexfoliation pathology. Bushra Hayat, et al. Mol Vis. 2025;31(NA). PMC13007739, F2

Schematic representation of proteostasis network components. Protein homeostasis is maintained by integrating major branches of the PN: (i) protein synthesis, the folding factors responsible for the folding of newly synthesized proteins; (ii) the unfolded protein response (UPR) pathways that resolve stress by inducing stress response elements, (iii) The chaperone pathways for remodeling of misfolded proteins and protein disaggregation, and (iv) The pathways of protein degradation by the ubiquitin proteasome system and autophagy [3,58,93,106,116]
